KIF20A: innate immunity interactions
Curated in InnateDB. Organism: Homo sapiens.

- KIF20A interacts with EGR1 (physical association; KIF20A dna). chromatin immunoprecipitation assay, monocyte, peripheral blood, PMID 19374776